Nystatin
Bos taurus, Comparative Toxicogenomics Database, MeSH D009761

Nystatin results in decreased uptake of protein:
- ALB (PMID 20133374)
